Reaction: 2 nitrite (MNXM107) + 2 H(+) (MNXM1) + 2 hexanal (MNXM8718) = 2 1-nitrohexane (MNXM1108125) + O2 (MNXM735438)
Mass and charge balanced.

The same reaction in each source database:
- SABIO-RK: O2 + 2 1-Nitrohexane = 2 Nitrite + 2 Hexanal

Names: nitronate monooxygenase
EC numbers: 1.13.12.16 (nitronate monooxygenase)
Source identifiers: SABIO-RK 9683
MetaNetX MNXR133908
